Bmp Signaling in Congenital Heart Disease: New Developments and Future Directions
Bmp Signaling in Congenital Heart Disease: New Developments and Future Directions. Jun Wang, et al. Birth Defects Res A Clin Mol Teratol. ;91(6):441-448. PMC3124406, Figure 1

In the canonical pathway, Bmp ligands bind to type II receptors then activate type I receptors. Activated type I receptors phosphorylate R-Smads (Smad 1,5,8) and following release from the type I receptors, phosphorylated R-Smads associate with the common Smad4 to form complex, which can then initiate transcription of target genes. Recent findings indicate that Bmp signals regulate gene expression through pathways mediated by microRNAs. Bmp signaling can regulate miRNA expression via the canonical pathway, and in addition, Smad1/5 can bind to a sequence specific site in the primary (pri)-miRNA to recruit the Drosha complex and promote the processing of the pri-miRNA to the precursor (pre)-miRNA (; ; ).

Text mining of the figure suggests these Homo sapiens genes: GDF6, BMP8A, BMP10, BMP5, BMP6, GDF1, SMAD4, BMP15, GDF2, BMP2, GDF5, BMP7, BMP4, DROSHA, BMP1, GDF7, BMP8B, GDF3, BMP3
